MIR3142HG (Homo sapiens): relations recorded in Comparative Toxicogenomics Database

MIR3142HG is affected by S-(1,2-dichlorovinyl)-L-cysteine [PMID 35811015]; aristolochic acid A [PMID 33212167]; birabresib [PMID 35486664]; lipopolysaccharide [PMID 35811015]; sodium arsenite [PMID 34032870].